Pathway: glycerol degradation via glycerol kinase pathway
Organism: Latilactobacillus sakei subsp. sakei (strain 23K) (Lactobacillus sakei subsp. sakei)

Class: Polyol metabolism

Sub-pathway: sn-glycerol 3-phosphate from glycerol
Step 1 of 1: Glycerol kinase, gene glpK (LCA_0649), UniProt Q38XX6, EC 2.7.1.30
  glycerol + ATP = sn-glycerol 3-phosphate + ADP + H(+) [RHEA:21644]
  Regulation: Activated by phosphorylation and inhibited by fructose 1,6-bisphosphate (FBP).
  Evidence for the pathway: by sequence model
